selenate reduction

Source: MetaCyc pathway diagram

Identifier: PWY-6932

Processes:
1. 2 H+ + ATP + selenate => diphosphate + adenosine 5'-phosphoselenate
   catalysed by: ATP sulfurylase [chloroplast]
2. adenosine 5'-phosphoselenate + 2 glutathione => 3 H+ + AMP + selenite + GSSG
3. selenite + 2 H+ + 4 glutathione => selenodiglutathione + GSSG + 3 H2O
4. selenodiglutathione + NADPH + H+ => glutathioselenol + glutathione + NADP+
5. H+ + NADPH + glutathioselenol => NADP+ + hydrogen selenide + glutathione
